Parageobacillus thermoglucosidasius NCIMB 11955 genome-scale model (BioModels BIOMD0000001084): 00471 - D-Glutamine and D-glutamate metabolism
Organism: Parageobacillus thermoglucosidasius
5 reactions and 6 genes.

1. L-glutamate:NAD+ oxidoreductase (deaminating) (GDH), EC 1.4.1.2, 1.4.1.3
   H2O + L-Glutamate + NAD+ → Ammonium + 2-Oxoglutarate + NADH + H+  (cytosol)
   Genes: RTMO00422 or RTMO02528

2. glutamate racemase (GLUR), EC 5.1.1.3
   L-Glutamate ⇌ D-Glutamate  (cytosol)
   Genes: RTMO02705

3. UDP-N-acetylmuramoyl-L-alanine:D-glutamate ligase(ADP-forming) (UAMAGS), EC 6.3.2.9
   D-Glutamate + ATP + UDP-N-acetylmuramoyl-L-alanine → UDP-N-acetylmuramoyl-L-alanyl-D-glutamate + H+ + ADP + Orthophosphate  (cytosol)
   Genes: RTMO04095

4. L-Asparagine amidohydrolase (ASNN), EC 3.5.1.38, 3.5.5.4, 3.5.1.1
   H2O + L-Asparagine → Ammonium + L-Aspartate  (cytosol)
   Genes: RTMO04284

5. UDP-N-acetylmuramate:L-alanine ligase (ADP-forming) (UAMAS), EC 6.3.2.8
   ATP + L-Alanine + UDP-N-acetylmuramate → UDP-N-acetylmuramoyl-L-alanine + H+ + ADP + Orthophosphate  (cytosol)
   Genes: RTMO02393

Genes: RTMO00422, RTMO02528, RTMO02705, RTMO04284, RTMO04095, RTMO02393